Compound: cis-3-(1-Carboxy-ethyl)-3,5-cyclo-hexadiene-1,2-diol
KEGG compound C11456

Properties
- Formula: C9H12O4
- Exact mass: 184.0736
- Mol weight: 184.1892

Cross-references
- PubChem: 13627
- ChEBI: 10471
- NIKKAJI: J2.774.552K
